Activation, AhR leads to Increase, Progesterone resistance
Key event relationship 3836, AOP-Wiki
Upstream event: Activation, AhR
Downstream event: Increase, Progesterone resistance

Taxa (evidence): Homo sapiens (high)
Sex: Female (high)

Part of:
- AhR activation leading to endometriosis (AOP 577)

Empirical evidence:
(Igarashi et al. 2005) demonstrated that, in a co-culture model of human endometrial stromal and epithelial cells, exposure to increasing concentrations of TCDD (0.1 to 20 nM) resulted in a dose-dependent decrease in both PR-B mRNA and protein in stromal cells. This reduction led to a decreased PR-A/PR-B ratio, similar to that observed in patients with endometriosis, a condition characterized by progesterone resistance. Consistently, (Nayyar et al. 2007) reported that adult mice exposed in vivo to TCDD (10 µg/kg) at different developmental stages exhibited a progressive loss of both PR-A and PR-B isoforms in the uterus, with a more pronounced decrease as the number of exposures increased. Finally, (Resuehr et al. 2012) confirmed these findings in isolated human endometrial stromal cells cultured for 5 days in the presence of estradiol and progesterone, with or without TCDD (10 nM) : TCDD exposure resulted in a statistically significant decrease in PR-B mRNA expression. Collectively, these data indicate that activation of AhR by dioxin-like xenobiotics selectively represses PR-B, thereby altering the functional balance of progesterone signaling and potentially contributing to progesterone resistance in the endometrium.

References:
Igarashi, Toshio M., Kaylon L. Bruner-Tran, Grant R. Yeaman, et al. 2005b. ‘Reduced Expression of Progesterone Receptor-B in the Endometrium of Women with Endometriosis and in Cocultures of Endometrial Cells Exposed to 2,3,7,8-Tetrachlorodibenzo-p-Dioxin’. Fertility and Sterility 84 (1): 67–74. https://doi.org/10.1016/j.fertnstert.2005.01.113.
Nayyar, Tultul, Kaylon L. Bruner-Tran, Dagmara Piestrzeniewicz-Ulanska, and Kevin G. Osteen. 2007. ‘Developmental Exposure of Mice to TCDD Elicits a Similar Uterine Phenotype in Adult Animals as Observed in Women with Endometriosis’. Reproductive Toxicology 23 (3): 326–36. https://doi.org/10.1016/j.reprotox.2006.09.007.
Resuehr, David, Dana R. Glore, Hugh S. Taylor, Kaylon L. Bruner-Tran, and Kevin G. Osteen. 2012. ‘Progesterone-Dependent Regulation of Endometrial Cannabinoid Receptor Type 1 (CB1-R) Expression Is Disrupted in Women with Endometriosis and in Isolated Stromal Cells Exposed to 2,3,7,8-Tetrachlorodibenzo-p-Dioxin (TCDD)’. Fertility and Sterility 98 (4): 948-956.e1. https://doi.org/10.1016/j.fertnstert.2012.06.009.